# Hydrofluoric acid + Glycolate <=> Fluoroacetate + H2O
KEGG reaction R02857

Equation:
Hydrofluoric acid + Glycolate <=> Fluoroacetate + H2O

Compounds:
* H2O (C00001, H2O)
* Glycolate (C00160, C2H4O3)
* Fluoroacetate (C06108, C2H3FO2)
* Hydrofluoric acid (C16487, HF)

Substrate-product pairs:
* Glycolate / Fluoroacetate (RC00697)

Enzymes:
* haloacetate dehalogenase (EC 3.8.1.3)

Cross-references:
* RHEA: 30054
